MNXR111815: SN38 glucuronide glucuronosohydrolase

Reaction: D-glucuronate (MNXM1105765) + SN-38 (MNXM735019) = SN-38 O-beta-D-glucuronide (MNXM7773) + H2O (WATER)
Mass and charge balanced.
Compounds:
- D-glucuronate (MNXM1105765; chebi:58720), C6H9O7, charge -1, SMILES O=C([O-])[C@H]1OC(O)[C@H](O)[C@@H](O)[C@@H]1O
- SN-38 (MNXM735019; chebi:8988), C22H20N2O5, charge 0, SMILES CCC1=C2C=C(O)C=CC2=NC2=C1CN1C(=O)C3=C(C=C21)[C@@](O)(CC)C(=O)OC3
- SN-38 O-beta-D-glucuronide (MNXM7773; chebi:149482), C28H27N2O11, charge -1, SMILES CCC1=C2C=C(O[C@@H]3O[C@H](C(=O)[O-])[C@@H](O)[C@H](O)[C@H]3O)C=CC2=NC2=C1CN1C(=O)C3=C(C=C21)[C@@](O)(CC)C(=O)OC3
- H2O (WATER; mnx:WATER), H2O, charge 0, SMILES [H]O[H]
EC numbers: 3.2.1.31 (beta-glucuronidase)

The same reaction in each source database:
- KEGG R08260 (SN38 glucuronide glucuronosohydrolase): SN38 glucuronide + H2O <=> SN-38 + D-Glucuronate
- ModelSEED rxn11788 (SN38 glucuronide glucuronosohydrolase; R08260): H2O + SN-38G = Glucuronate + SN-38
